Catechol E. coli (PW124362)

Organism: Escherichia coli
Category: Metabolic

Proteins
Redox-sensitive transcriptional activator SoxR (soxR, P0ACS2); Transcriptional regulatory protein TyrR (tyrR, P07604); Phospho-2-dehydro-3-deoxyheptonate aldolase, Tyr-sensitive (aroF, P00888); T-protein (tyrA, P07023)

Compounds and other labels in the diagram
1-Methylhistidine; L-Tyrosine; Promoter; Zinc (II) ion; ρ-independent terminator